iAT_PLT_636: Cholesterol Metabolism
Organism: Homo sapiens
2 reactions and 2 genes.

reaction | equation | compartment | EC | gene rule | PMID
Acetyl-CoA C-acetyltransferase | 2 Acetyl-CoA ⇌ Acetoacetyl-CoA + CoA | cytosol | 2.3.1.9 | ACAT2 | -
Hydroxymethylglutaryl-CoA lyase | Hydroxymethylglutaryl CoA → Acetoacetate + Acetyl-CoA | mitochondria | 4.1.3.4 | HMGCL | -

Genes: ACAT2, HMGCL